L-arabinose degradation via L-ribulose in Escherichia coli O45:K1 (strain S88 / ExPEC)

Class: Carbohydrate degradation

Sub-pathway: D-xylulose 5-phosphate from L-arabinose (bacterial route)
Step 1 of 3: L-arabinose isomerase, gene araA (ECS88_0065), UniProt B7MAI5, EC 5.3.1.4
  beta-L-arabinopyranose = L-ribulose [RHEA:14821]
  Cofactors: Mn(2+)
  Evidence for the pathway: by sequence model
Step 2 of 3: Ribulokinase, gene araB (ECS88_0066), UniProt B7MAI6, EC 2.7.1.16
  D-ribulose + ATP = D-ribulose 5-phosphate + ADP + H(+) [RHEA:17601]
  L-ribulose + ATP = L-ribulose 5-phosphate + ADP + H(+) [RHEA:22072]
  Evidence for the pathway: by sequence model
